An enzyme

Reaction
- 4-coumaroyl-CoA + malonyl-CoA + H2O = 2 CoA + 4-hydroxybenzalacetone + 2 CO2

Reactions in KEGG
- p-Coumaroyl-CoA + Malonyl-CoA + H2O <=> 2 CoA + 4-Hydroxycinnamoylmethane + 2 CO2 (R10234)

Substrates
- 4-coumaroyl-CoA; malonyl-CoA; H2O

Products
- CoA; 4-hydroxybenzalacetone; CO2

Name of this enzyme: benzalacetone synthase
EC 2.3.1.212
Class: Transferases > Acyltransferases > Transferring groups other than aminoacyl groups
Systematic name: 4-coumaroyl-CoA:malonyl-CoA 4-coumaryltransferase (4-hydroxybenzalacetone-forming)
Also called: BAS

Comment
- A polyketide synthase that catalyses the C6-C4 skeleton of phenylbutanoids in higher plants.

History
- EC 2.3.1.212 created 2013

References
- Borejsza-Wysocki W and Hrazdina G. Aromatic Polyketide Synthases (Purification, Characterization, and Antibody Development to Benzalacetone Synthase from Raspberry Fruits). Plant Physiol 110:791-799 (1996) PMID:12226219
- Abe I et al. Benzalacetone synthase. A novel polyketide synthase that plays a crucial role in the biosynthesis of phenylbutanones in Rheum palmatum. Eur J Biochem 268:3354-9 (2001) PMID:11389739
- Zheng D and Hrazdina G. Molecular and biochemical characterization of benzalacetone synthase and chalcone synthase genes and their proteins from raspberry (Rubus idaeus L.). Arch Biochem Biophys 470:139-45 (2008) PMID:18068110
- Morita H et al. A structure-based mechanism for benzalacetone synthase from Rheum palmatum. Proc Natl Acad Sci U S A 107:669-73 (2010) PMID:20080733
